SIRT1 Promotes Neuronal Fortification in Neurodegenerative Diseases through Attenuation of Pathological Hallmarks and Enhancement of Cellular Lifespan
SIRT1 Promotes Neuronal Fortification in Neurodegenerative Diseases through Attenuation of Pathological Hallmarks and Enhancement of Cellular Lifespan. Priya Mishra, et al. Curr Neuropharmacol. 2021 Jun 23;19(7):1019-1037. PMC8686317, F7

ALS is characterized by motor neuron dysfunctioning leading to hampered voluntary movement. The SOD1 protein mutations result into the accumulation of toxic protein aggregates, thereby inducing significant neurotoxicity. ALS pathology also involves downregulation of AMPK pathway that promotes neuroinflammation and subsequent motor neuron dysfunctioning. Upregulation of AMPK pathway through SIRT1 activation not only lowers the inflammatory response but also enhances mitochondrial biogenesis. Reduced toxic protein aggregates and increased energy balance in the neuronal circuit dilute the adverse effects of neurotoxic stimuli and therefore imparts significant protection against motor neuron damage.
